Glutathione amide
KEGG compound C19689
Also called: L-gamma-Glutamyl-L-cysteinylglycinamide

[Properties]
* Formula: C10H18N4O5S
* Exact mass: 306.0998
* Mol weight: 306.34

[Reactions]
* 2 Glutathione amide + NAD+ <=> Glutathione amide disulfide + NADH + H+ (R09561, EC 1.8.1.16)
* 2 Glutathione amide + Hydrogen peroxide <=> Glutathione amide disulfide + 2 H2O (R09563, EC 1.11.1.17)

[Cross-references]
* CAS: 82147-51-1
* PubChem: 135626157
